Spermine degradation in Vibrio cholerae serotype O1 (strain ATCC 39315 / El Tor Inaba N16961)

Class: Amine and polyamine degradation

Member: Spermidine N(1)-acetyltransferase, gene speG (VC_A0947), UniProt Q9KL03, EC 2.3.1.57
  an alkane-alpha,omega-diamine + acetyl-CoA = an N-acetylalkane-alpha,omega-diamine + CoA + H(+) [RHEA:11116] PMID:25623305
  spermidine + acetyl-CoA = N(1)-acetylspermidine + CoA + H(+) [RHEA:28150] PMID:25623305
  spermidine + acetyl-CoA = N(8)-acetylspermidine + CoA + H(+) [RHEA:28270] PMID:25623305
  spermine + acetyl-CoA = N(1)-acetylspermine + CoA + H(+) [RHEA:33099] PMID:25623305
  Regulation: Allosterically regulated by polyamines (PubMed:25623305, PubMed:26410587). Polyamines trigger conformational changes and induce the symmetric closed dodecameric state of the protein when they bind to their allosteric sites (PubMed:26410587).
  Location: Cytoplasm
  Function: Involved in the protection against polyamine toxicity by regulating their concentration. Catalyzes the transfer of an acetyl group from acetyl coenzyme A (AcCoA) to the primary amino groups of spermidine to yield N(1)- and N(8)-acetylspermidine. It can use polyamines such as spermine and N(1)-acetylspermine, but not putrescine or cadaverine.
  Evidence for the pathway: curator inference
